Working model of E2-activated SGK1 involvement in negative regulation of TLR-4-mediated apoptosis and pro-inflammatory TH1 immune responses at the feto-maternal interface
Estradiol Suppresses TLR4-triggered Apoptosis of Decidual Stromal Cells and Drives an Anti-inflammatory TH2 Shift by Activating SGK1. Yiyun Lou, et al. Int J Biol Sci. 2017;13(4):434-448. PMC5436564, F6

Working model of E2-activated SGK1 involvement in negative regulation of TLR-4-mediated apoptosis and pro-inflammatory TH1 immune responses at the feto-maternal interface. E2-activated SGK1 via the PI3K signaling pathway promoted cell viability and suppressed LPS-induced apoptosis of DSCs by up-regulating the expressions of anti-apoptotic genes, and attenuating pro-apoptotic FOXO1 activation. E2-sensitive activation of SGK1 down-regulates TLR4-mediated NF-κB activation, leading to reduced production of pro-inflammatory cytokines and promoting TH2 shift at the feto-maternal interface, which is beneficial to successful gestation.

Possible Homo sapiens genes, matched automatically to the figure's text: TLR4, SGK1, FOXO1, BCL2, XIAP, PRL, IRF4
